UME6 (SGD:S000002615)
GO-CAM causal activity model. Organism: Saccharomyces cerevisiae S288C.

Annotated activities:
- UME6 has DNA-binding transcription factor binding; input SIN3 [physical interaction: PMID 9150136]
- UME6 has DNA-binding transcription factor binding [direct assay: PMID 11081629]
- UME6 has DNA-binding transcription repressor activity, RNA polymerase II-specific [direct assay: PMID 11081629]
- UME6 has RNA polymerase II cis-regulatory region sequence-specific DNA binding [direct assay: PMID 7926768]
- UME6 acts in positive regulation of transcription by RNA polymerase II (part of positive regulation of phosphatidylcholine biosynthetic process) [mutant phenotype: PMID 8614637]
- UME6 acts in positive regulation of transcription by RNA polymerase II (part of meiotic cell cycle) [mutant phenotype: PMID 21123654]
- UME6 acts in negative regulation of transcription by RNA polymerase II (part of cellular response to nitrogen starvation; input ATG1; input ATG9; input ATG7; input ATG8; input ATG14) [mutant phenotype: PMID 24881874]
- UME6 acts in negative regulation of transcription by RNA polymerase II (part of meiotic cell cycle) [mutant phenotype: PMID 8618927]
- UME6 acts in negative regulation of transcription by RNA polymerase II (part of negative regulation of inositol biosynthetic process) [mutant phenotype: PMID 8614637]
- UME6 acts in pseudohyphal growth [mutant phenotype: PMID 20876298]
- UME6 acts in spore germination [mutant phenotype: PMID 21059190]
- UME6 acts in negative regulation of transcription by RNA polymerase II (part of mitotic cell cycle) [mutant phenotype: PMID 7926768, PMID 8618927]
- UME6 acts in positive regulation of transcription by RNA polymerase II (part of positive regulation of phosphatidylserine biosynthetic process) [mutant phenotype: PMID 8614637]
- UME6 acts in lipid droplet organization [mutant phenotype: PMID 18156287]
- UME6 acts in chromatin remodeling [mutant phenotype: PMID 23478442]
- UME6 has sequence-specific DNA binding [high throughput direct assay: PMID 19158363]
- UME6 has zinc ion binding [automatically integrated combinatorial: PMID 30358795]
Other statements:
- UME6 (part of Rpd3L complex) [direct assay: PMID 16286007]
- UME6 (part of Rpd3L-Expanded complex) [high throughput direct assay: PMID 19040720]